Events in order:
1. Molecular initiating event: Impaired IL-1R1 signaling in T cell [molecular level]
2. Key event: Inhibition, Nuclear factor kappa B (NF-kB) [molecular level]
3. Key event: Suppression of  T cell activation [cellular level]
4. Adverse outcome: Impairment, T-cell dependent antibody response [individual level]

Causal links:
- Impaired IL-1R1 signaling in T cell leads to Inhibition, Nuclear factor kappa B (NF-kB) (adjacent, evidence high, quantitative understanding moderate)
- Inhibition, Nuclear factor kappa B (NF-kB) leads to Suppression of  T cell activation (adjacent, evidence high, quantitative understanding moderate)
- Suppression of  T cell activation leads to Impairment, T-cell dependent antibody response (adjacent, evidence high, quantitative understanding high)

Prototypical stressors: IL-1 receptor antagonist（IL-1Ra）(Anakinra); anti-IL-1b antibody (Canakinumab); soluble IL-1R (Rilonacept); anti-IL-1b antibody (Gevokizumab); Dexamethasone (CAS 50-02-2); minocycline (CAS 10118-90-8); Belnacasan (VX-765); Pralnacasan (VX-740, HMR3480); cinnamic aldehyde; Dimethyl fumarate; curcumin (CAS 458-37-7); iguratimod (CAS 123663-49-0); (-)-Epigallocatechin gallate (CAS 989-51-5); TAK-242; IRAK4 inhibitors; Dehydroxymethylepoxyquinomicin (DHMEQ)

Taxa (evidence): Homo sapiens (high), Mus musculus (high), Rattus norvegicus (high)
Life stages: Not Otherwise Specified (high)
Sex: Mixed (high)

Name: Impaired IL-1R1 signaling leading to Impaired T-Cell Dependent Antibody Response
Adverse outcome pathway 277, AOP-Wiki. Short name: Impaired IL-1R1 signaling leading to impairment of TDAR
OECD status: WPHA/WNT Endorsed

Abstract:
The pleiotropic cytokine IL-1 mediates its biological functions via association with the signaling receptor IL-1R1. These may include initiation of innate immunity as well as acquired immunity, which are essential for assistance of host defense against infection. The trimeric complex consists of IL-1, IL-1R1 and IL-1R3 (a coreceptor, formerly IL-1R accessory protein) allows for the approximation of the Toll-IL-1-Receptor (TIR) domains of each receptor chain. MyD88 then binds to the TIR domains. The binding of MyD88 triggers a cascade of kinases that produce a strong pro-inflammatory signal leading to activation of NF-κB. In addition to the NF-κB pathway, IL-1 receptor-associated kinase (IRAK) , which is one of the kinase consisting of the cascade, activates a variety of transcription factors, including Adaptor protein-1 (AP-1). The activation of NF-κB plays a principal role in the immunological function of IL-1. Namely, it stimulates innate immunity such as activation of dendritic cells and macrophages. It also stimulates T cells via activated dendritic function or directly. The activation of T cells is crucial for B cell proliferation and their antibody production. The cooperation by T cells and B cells constitutes a main part of host defense against infection. Therefore, the impaired IL-1R1 signaling either by the decreased IL-1 production or the inhibition of IL-1β binding to IL-1R1 by IL-1 receptor antagonist（IL-1Ra）or anti-IL-1β antibody) results in the blockade of the effects of the pleiotropic cytokine IL-1β leading to suppressed T cell dependent antibody response (TDAR).
In this AOP, we selected the impaired IL-1R signaling as a molecular initiating event (MIE) in T cell, and suppression of NF-κB (and/or AP-1), suppression of T cell activation, and suppression of TDAR as key events (KE).
Although the purpose of this AOP is to elucidate biological pathways that lead to immune suppression caused by impaired IL-1R signaling by chemicals, most of the stressors presented in this AOP were limited to pharmaceuticals because of the lack of information on chemicals.

Background:
The pleiotropic cytokine IL-1 mediates its biological functions via association with the signaling receptor IL-1R1. These may include initiation of innate immunity and assistance of host defense, and sometimes, mediation of autoinflammatory, such as cryopyrin-associated periodic syndrome, neonatal-onset multisystem inflammatory disease and familial Mediterranean fever. The trimeric complex consists of IL-1, IL-1R1 and IL-1R3 (a coreceptor, formerly IL-1R accessory protein) allows for the approximation of the Toll-IL-1-Receptor (TIR) domains of each receptor chain. MyD88 then binds to the TIR domains. The binding of MyD88 triggers a cascade of kinases that produce a strong pro-inflammatory signal leading to activation of NF-κB and/or AP-1 and fundamental inflammatory responses such as the induction of cyclooxygenase type 2, production of multiple cytokines and chemokines, increased expression of adhesion molecules, or synthesis of nitric oxide. (Dinarello, 2018; Weber et al., 2010a, b; Jain et al., 2014).
Molecules like nuclear or mitochondrial DNA, adenosine triphosphate (ATP), uridine triphosphate (UTP), uric acid and high mobility group box 1 (HMGB1) are classified as damage associated molecular patterns (DAMPs). DAMPs are secreted or produced upon cellular injury or death and induce sterile inflammation. On the other hand, bacterial products like lipopolysaccharide (LPS), peptidoglycans, lipoprotein flagellins, bacterial RNA and DNA are some of the well-characterized pathogen associated molecular patterns (PAMPs). These DAMPs and PAMPs with a few exceptions bind to pattern recognition receptors (PRRs) such as toll-like receptor (TLRs) and nucleotide oligomerization domain (NOD) like receptors (NLRs). Proinflammatory mediators such as DAMPs, PAMPs, and various inflammatory cytokines or mediators including IL-1β itself activate innate immune mechanisms in the host leading to IL-1β production (Handa et al., 2016; Newton and Dixit, 2012; Yang et al., 2017). Besides transcriptional regulation and posttranscriptional level by RNA-binding proteins, pro-IL-1β protein requires proteolytic cleavage by active caspase-1 as the effector component of stimulation-induced multi-protein inflammasomes to acquire functional activity. Altogether, these different layers of regulation allow to fine tune IL-1β production under different pathophysiological conditions (Bent et al., 2018).
Therefore, the inhibition of various targets in different layers from the stimulation of PRRs or the receptors of proinflammatory cytokines, e.g., IL-1, IL-18, or TNFa, to the activation of NF-κB and/or AP-1 or the inhibition of posttranscriptional regulation of pro-IL-1β cause impaired IL-1R1 signaling. In addition, since IL-1 also mediates autoinflammatory syndromes, such as cryopyrin-associated periodic syndrome, neonatal-onset multisystem inflammatory disease and familial Mediterranean fever, several inhibitors against IL-1R1 have been developed. They are IL-1 receptor antagonist（IL-1Ra）, anakinumab (anti-IL-1β antibody) and rilonacept (soluble IL-1R). Several reports described that the administration of these drugs led to increased susceptibility to infection(De Benedetti et al., 2018; Fleischmann et al., 2003; Genovese et al., 2004; Imagawa et al., 2013; Kullenberg et al., 2016; Lachmann et al., 2009; Lequerre et al., 2008; Migkos et al., 2015; Schlesinger et al., 2012; Yokota et al., 2017). In addition to these human data, the experiments using knockout mice revealed that the lack of IL-1 signaling led to bacterial, tuberculosis or viral infection(Guler et al., 2011; Horino et al., 2009; Juffermans et al., 2000; Tian et al., 2017; Yamada et al., 2000).

Evidence for chemical initiation (Impaired IL-1R1 signaling in T cell):
Dex inhibits IL-1β gene expression in LPS-stimulated RAW 264.7 cells by blocking NF-κB/Rel and AP-1 activation (Jeon et al., 2000).
Dex suppresses LPS-induced gene expression of IL-1β in rat lung. (in vivo) (Qiu et al., 1997)
Dex inhibits the release of IL-1β by human leukocyte stimulated with Streptococcus pneumoniae stimulation (van Furth et al., 1995).
Treatment of peripheral blood monocytes with 2 mg/ml LPS potently increased IL-1β release (p= 0.001) and Dex (10 -7 M) significantly reduced both resting and stimulated IL-1β release (p 0.009).) (Morand, Rickard and Goulding, 1993)
Dex effectively blocks the glutamine antagonist acivicin-induced expression of IL-1β mRNA by HL-60 leukemia cells (Weinberg, Mason and Wortham, 1992).
LPS treatment induced a significant upregulation of the mRNA and release of IL-1β from retinal microglia. Minocycline inhibited its releases. Thus, minocycline might exert its anti-inflammatory effect on microglia by inhibiting the expression and release of IL-1β (Wang et al., 2005).
Caspase-1 inhibition reduced the release of IL-1β in organotypic slices exposed to LPS+ATP. Administration of pralnacasan (intracerebroventricular, 50 μg) or belnacasan (intraperitoneal, 25–200 mg/kg) to rats blocked seizure-induced production of IL-1β in the hippocampus, and resulted in a twofold delay in seizure onset and 50% reduction in seizure duration (Ravizza et al., 2006).
Belnacasan, an orally active IL-1β converting enzyme/caspase-1 inhibitor, blocked IL-1β secretion with equal potency in LPS-stimulated cells from familial cold urticarial associated syndrome and control subjects (Stack et al., 2005).
In LPS-induced acute lung injury (ALI) mice model, LPS induced inflammatory cytokines such as TNF-α, IL-6, IL-13 and IL-1β were significantly decreased by cinnamaldehyde (CA) (Huang and Wang, 2017).
The suppressing capacities of six cinnamaldehyde-related compounds were evaluated and compared by using the LPS-primed and ATP-activated macrophages. At concentrations of 25~100 M, cinnamaldehyde and 2-methoxy cinnamaldehyde dose-dependently inhibited IL-1β secretion (Ho, Chang and Chang, 2018).
In vitro, CA decreased the levels of pro-IL-1β and IL-1β in cell culture supernatants, as well as the expression of NLRP3 and IL-1β mRNA in cells. In vivo, CA decreased IL-1β production in serum. Furthermore, CA suppressed LPS-induced NLRP3, p20, Pro-IL-1β, P2X7 receptor (P2X7R) and cathepsin B protein expression in lung, as well as the expression of NLRP3 and IL-1β mRNA (Xu et al., 2017).
IL-1 is known to mediates autoinflammatory syndrome, such as cryopyrin-associated periodic syndrome, neonatal-onset multisystem inflammatory disease and familial Mediterranean fever. Blocking of binding of IL-1 to IL-1R1 by anakinra, canakinumab, and rilonacept have been already used to treat these autoinflammatory syndrome associated with overactivation of IL-1 signaling (Quartier, 2011).
Various inhibitors for NF‐κB, such as dimethyl fumarate, curcumin, iguratimod, epigalocathechin gallate (EGCG), and DHMEQ inhibits LPS-induced NF-κB activation and LPS-induced secretion of IL-1b (McGuire et al., 2016; Mucke, 2012; Peng et al., 2012; Suzuki and Umezawa, 2006; Wang et al., 2020; Wang et al., 2018; Wheeler et al., 2004).
Several chemicals that targe some of these molecules, an inhibitors of TLR4 such as TAK-242 (Matsunaga et al., 2011) and various IRAK4 inhibitors (Lee et al., 2017). IRAK4 has recently attracted attention as a therapeutic target for inflammation and tumor diseases.
IL-1Ra binds IL-1R but does not initiate IL-1 signal transduction (Dripps et al., 1991). Recombinant IL-1Ra (anakinra) is fully active in blocking the IL-1R1, and therefore, the biological activities of IL-1α and IL-1β. The binding of IL-1α and IL-1β to IL-1R1 can be suppressed by soluble IL-1R like rilonacept (Kapur and Bonk, 2009). The binding of IL-1β to IL-1R1 can be inhibited by anti-IL-1β antibody (canakinumab and gevokizumab) (Church and McDermott, 2009) (Roell et al., 2010).
Various IRAK4 inhibitors are currently under the investigation on the possibility of clinical use for autoimmune disorders (Chaudhary, Robinson and Romero, 2015).

Regulatory relevance (Impairment, T-cell dependent antibody response):
The ICH S8 guideline, which covers immunosuppression of small molecule drugs, determines the need for immunotoxicity studies by comprehensively evaluating the findings of pharmacology, changes in the immune system in repeated-dose toxicity studies, and other factors using a Weight of Evidence approach. If there is concern about immunotoxicity, the presence or absence of immunotoxicity should be determined using an in vivo test system capable of assessing the functional changes of predicted immunotoxic target cells. If immunotoxicity is observed, additional studies including in vitro assays or clinical evaluation should be considered to assess the risk of immunotoxicity in humans. Because TDAR involves many immune cell populations, including T cells, B cells, and antigen-presenting cells, evaluation of TDAR is recommended when there is concern about immunotoxicity but the immunotoxic target cells are unclear. The S8 guidelines list KLH, SRBC, and tetanus toxin as antigens for TDAR.
The draft FDA immunotoxicity testing guidance (2020) covers immunosuppressive and immunostimulatory drugs and biologics; evaluating immunosuppressive drugs in the draft FDA guidance is similar to that in the S8 guideline, with in vivo TDAR assays recommended when toxic target cells are unknown. The draft guidance states that TDAR assays using KLH as an antigen have been established in mice, rats, dogs, minipigs, and cynomolgus monkeys, but the use of SRBC and tetanus toxin as antigens is also acceptable.
For the assessment for pesticides, US EPA OPPTS 870.7800 immunotoxicity testing guideline recommends TDAR using SRBC. The REACH guideline does not provide for immunotoxicity testing, but it provides triggers for conducting immunotoxicity testing.
The WHO/IPSS Immunotoxicity Risk assessment Guidance (2012) describes a strategy for assessing five categories of immunotoxicity risks, including immunosuppression. For risk assessment of immunosuppression, it calls for identification of immunosuppression risks, prediction of pathogenesis that may occur, and consideration of safety margins based on the WoE approach from human findings, infection resistance tests, immune function tests, general immune system assays, histopathological findings and organ weights in general toxicity studies, and hematological data.
The evaluation of immunotoxicity in F1 animals in the OECD Guidelines for Extended First Generation Reproductive and Developmental Toxicity Studies (TG443) requires that PFC and ELSA assays to measure primary IgM antibody production by TDAR using T-cell dependent antigens (SRBC, KLH, etc.) be performed. Furthermore, if changes are observed, the significance of the changes should be examined by comprehensively evaluating other data.
The outcomes of immunosuppression are susceptibility to infection and tumorigenesis, and the FDA guidance requires that immunosuppressive drugs be evaluated for carcinogenic risk using WoE approach based on the results of carcinogenicity and immunotoxicity studies. Meanwhile, the ICH S1B(R1) Draft Step 2 Guidelines for Carcinogenicity Testing calls for evaluation of carcinogenicity by WoE approach instead of rat carcinogenicity testing, because rodent carcinogenicity test models are less capable of detecting carcinogenicity. On the other hand, it is difficult to define susceptibility to infection as a measurable AO with a clear mechanism, because immune responses vary among pathogens. In fact, many immunotoxicity guidelines require that the risk of immunotoxicity be identified and assessed by evaluating immune functions.
It was difficult to define susceptibility to infection as an AO, so TDAR, which is recommended as an indicator of immunosuppresoin in many guidelines, was used as an AO. It is expected that several AOPs with TDARs as AOs will be developed, and based on these AOPs, it may be possible to develop an IATA to assess the risk of immunotoxicity characterized by TDARs.

Domain of applicability:
Although sex differences in immune responses are well known (Klein and Flanagan, 2016), there is no reports regarding the sex difference in IL-1 production, IL-1 function or susceptibility to infection as adverse effect of IL-1 blocking agent. Again, age-dependent difference in IL-1 signaling is not known.
The IL1B gene is conserved in human, chimpanzee, Rhesus monkey, dog, cow, mouse, rat, and frog (https://www.ncbi.nlm.nih.gov/homologene/481), and the Myd88 gene is conserved in human, chimpanzee, Rhesus monkey, dog, cow, rat, chicken, zebrafish, mosquito, and frog (https://www.ncbi.nlm.nih.gov/homologene?Db=homologene&Cmd=Retrieve&list_uids=1849).
The NFKB1 gene is conserved in chimpanzee, Rhesus monkey, dog, cow, mouse, rat, chicken, and frog.
275 organisms have orthologs with human gene NFKB1.
(https://www.ncbi.nlm.nih.gov/gene/4790)
The lower level of stress-induced IL-1b expression is demonstrated in the aged murine keratinocytes (Pilkington et al., 2018).
The IL-1b production by mouse oral mucosal leukocytes stimulated with candida albicans was reduced with aging (Bhaskaran et al., 2020).
The baseline IL-1 signaling of the upper respiratory tract lavage was reduced in murine newborn mice (Kuipers et al., 2018).

Essentiality of the key events:
The experiments using knockout mice revealed that the deficiency of IL-1 signaling led to bacterial, tuberculosis or viral infection (Bohrer et al., 2018; Guler et al., 2011; Horino et al., 2009; Juffermans et al., 2000; Labow et al., 1997; Tian, Jin and Dubin, 2017; Yamada et al., 2000).
IL-1 receptor antagonist（IL-1Ra）was purified in 1990, and the cDNA reported that same year. IL-1Ra binds IL-1R but does not initiate IL-1 signal transduction (Dripps et al., 1991). Recombinant IL-1Ra (generic anakinra) is fully active in blocking the IL-1R1, and therefore, the activities of IL-1α and IL-1β. Anakinra is approved for the treatment of rheumatoid arthritis and cryopyrin-associated periodic syndrome (CAPS). Since its introduction in 2002 for the treatment of rheumatoid arthritis, anakinra has had a remarkable record of safety. However, Fleischmann et al. (Fleischmann et al., 2003) reported that serious infectious episodes were observed more frequently in the anakinra group (2.1% versus 0.4% in the placebo group) and other authors reported the increased susceptibility to bacterial or tuberculosis infection (Genovese et al., 2004; Kullenberg et al., 2016; Lequerre et al., 2008). As IL-1 signaling antagonists, two drugs went up to the market, canakinumab (anti-IL-1b antibody) and rilonacept (soluble IL-1R). Several reports described that the administration of these drugs led to immunosuppression or increased susceptibility to infection (De Benedetti et al., 2018; Imagawa et al., 2013; Lachmann et al., 2009; Schlesinger et al., 2012).
In a similar way, defect of MyD88 signaling caused by knockout of mice gene or deficiency in human patient leads to the increased susceptibility to bacterial or tuberculosis infection (von Bernuth et al., 2012).
Mice lacking NF-kB p50 are unable effectively to clear L. monocytogenes and are more susceptible to infection with S. peumoniae (Sha et al., 1995).

Weight of evidence:
The recent review of IL-1 pathway by Weber et al. (Weber, Wasiliew and Kracht, 2010a) has clearly described the intracellular signaling event from the binding of IL-1α or IL-1β to IL-1R to the activation of NF-κB through the assemble of MyD88 to the trimeric complex composed of IL-1, IL-R1, and IL-1RacP. The sequentiality and essentiality of each signaling molecule have been demonstrated by mice lacking relevant molecules (Dinarello, 2018; Weber, Wasiliew and Kracht, 2010a, b).
There were several reports that described that administration of IL-1R antagonist or neutralizing antibody led to the suppression of downstream phenomena, which included internalization of IL-1 (Dripps et al., 1991), production of PGE2 (Hannum et al., 1990; Seckinger, Kaufmann and Dayer, 1990), IL-6 (Goh et al., 2014), and T cell proliferation (Seckinger, Kaufmann and Dayer, 1990).
Several reports described that the administration of IL-1 receptor antagonist（IL-1Ra）, canakinumab (anti-IL-1β antibody) and rilonacept (soluble IL-1R) led to increased susceptibility to infection (De Benedetti et al., 2018; Fleischmann et al., 2003; Genovese et al., 2004; Imagawa et al., 2013; Kullenberg et al., 2016; Lachmann et al., 2009; Lequerre et al., 2008; Schlesinger et al., 2012; Yokota et al., 2017). In addition to these human data, the experiments using knockout mice revealed that the lack of IL-1 signaling led to bacterial, tuberculosis or viral infection(Bohrer et al., 2018; Guler et al., 2011; Horino et al., 2009; Juffermans et al., 2000; Labow et al., 1997; Tian, Jin and Dubin, 2017; Yamada et al., 2000). Moreover, polymorphism of IL-1b or IL-1Ra leads to the increased susceptibility to tuberculosis, severe sepsis or fungal infection (Fang et al., 1999; Motsinger-Reif et al., 2010; Wojtowicz et al., 2015).
Biological plausibility
Inhibition of IL-1 binding to IL-1 receptor leads to Inhibition, Nuclear factor kappa B (NF-kB)
IL-1α and IL-1β independently bind the type I IL-1 receptor (IL-1R1), which is ubiquitously expressed. The IL-1R3 (formerly IL-1R accessory protein (IL-1RAcP)) serves as a co-receptor that is required for signal transduction of IL-1/IL-1RI complexes.
The initial step in IL-1 signal transduction is a ligand-induced conformational change in the first extracellular domain of the IL-1RI that facilitates recruitment of IL-1R3. the trimeric complex rapidly assembles two intracellular signaling proteins, myeloid differentiation primary response gene 88 (MYD88) and interleukin-1 receptor–activated protein kinase (IRAK) 4. This is paralleled by the (auto)phosphorylation of IRAK4, which subsequently phosphorylates IRAK1 and IRAK2, and then this is followed by the recruitment and oligomerization of tumor necrosis factor–associated factor (TRAF) 6. Activation of NF-κB by IL-1 requires the activation of inhibitor of nuclear factor B (IκB) kinase 2 (IKK2). Activated IKK phosphorylates IκBα, which promotes its K48-linked polyubiquitination and subsequent degradation by the proteasome. IκB destruction allows the release of p50 and p65 NF-κB subunits and their nuclear translocation, which is the central step in activation of NF-κB. Both NF-κBs bind to a conserved DNA motif that is found in numerous IL-1–responsive genes (Weber, Wasiliew and Kracht, 2010a, b).
Inhibition, Nuclear factor kappa B (NF-κB) leads to Suppression of T cell activation
In T lineage cells, the temporal regulation of NF-κB controls the stepwise differentiation and antigen-dependent selection of conventional and specialized subsets of T cells in response to T cell receptor and costimulatory, cytokines and growth factor signals. Cytokines include cytokines produced from macrophage or monocyte such as IL-1β (Gerondakis et al., 2014).
Suppression of T cell activation leads to supression of TDAR
T cell-derived cytokines play important roles in TDAR. Among them, IL-2 promotes proliferation of B cells, and IL-4 affects maturation and class switching of B cells as well as proliferation.
Th2 cells produce cytokines including IL-4. Suplatast tosilate (IPD) is known as an inhibitor of the production of IL-4 and IL-5 in Th2 cells and reduces the production of antigen specific IgE in human cell culture and mice (Yanagihara, 2013). These findings suggests that the reduction of IL-4 production by the inhibitor of
Th2 cell cytokines results in reduced production of IgE and/or IgG1 through inhibitions of maturation, proliferation and class switching of B cells.
IL-2 binds to IL-2 receptor (IL-2R) and acts on T cells. CD25 is one the of IL-2R. Basiliximab (Simulect) is known as anti-CD25antibody. Basiliximab binds to IL-2R and blocks IL-2 signaling. Clinical transplantation study of basiliximab reveals decreases in rejections. On the other hand, basiliximab inhibits the activation of antigen specific T cells (Kircher, 2003).
Based on these evidences, the insufficient T cell or B cell function causes suppression of TDAR
Empirical support
- Impaired IL-1R signaling.
Decreased production of IL-1 or inhibition of the binding of IL-1 to IL-1R impair IL-1R signaling.
-
- Decreased IL-1 production
Decreased IL-1 production by macrophages or dendritic cells can be induced by suppressed IL-1β mRNA induction or suppressed maturation of pro-IL-1β. Dexamethasone is one of the representative drugs that significantly suppress IL-1β production from monocytes (Finch-Arietta and Cochran, 1991). Other than dexamethasone, the inhibition of various targets in different layers from the stimulation of PRRs or the receptors of proinflammatory cytokines to the activation of NF-κB or the inhibition of posttranscriptional regulation of pro-IL-1β cause impaired decreased IL-1β production.
Quite a few compounds have been reported to inhibit NF-κB signaling by several different mechanisms reviewed by Fuchs (Fuchs, 2010). In fact, dimethyl fumarate inhibits the activation of NF‐κB, resulting in a loss of proinflammatory cytokine production, distorted maturation and function of antigen‐presenting cells, and immune deviation of T helper cells (Th) from the type 1 (Th1) and type 17 (Th17) profiles to a type 2 (Th2) phenotype (McGuire et al., 2016; Peng et al., 2012). Several studies have shown intriguing pharmacologic effects associated with curcumin, which inhibits NF-κB expression by regulating NF-κB/IκB pathway and down-regulates expression of pro-inflammatory cytokines, such as IL-1, IL-6, IL-8, and TNFα (Wang et al., 2018). Iguratimod, a methanesulfonanilide, that is a novel disease-modifying antirheumatic drug, inhibits NF-κB but not its inhibitor, IκBα, and inhibits the production of IL-1b (Mucke, 2012). Epigalocathechin gallate (EGCG) has been reported to inhibit NF-κB activation through inhibition of p65 phosphorylation (Wheeler et al., 2004) and suppress the production of LPS-stimulated IL-1b (Wang et al., 2020). DHMEQ inhibits LPS-induced NF-κB activation by inhibiting its nuclear translocation from the cytoplasm. It also inhibits LPS-induced secretion of IL-1b (Suzuki and Umezawa, 2006).
Other than the inhibitors for NF-κB signaling, which can be stimulated by various stimulations other than TLR4 stimulation, there are signaling molecules that are specific to TLR4 signaling, such as TLR4, Mal, TRAM, Myd88, IRAK4, and IRAK1/2 (Vallabhapurapu and Karin, 2009). There are several chemicals that targe some of these molecules, an inhibitors of TLR4 such as TAK-242 (Matsunaga et al., 2011) and various IRAK4 inhibitors (Lee et al., 2017). IRAK4 has recently attracted attention as a therapeutic target for inflammation and tumor diseases (Chaudhary, Robinson and Romero, 2015).
Beside transcriptional regulation of IL-1b production, minocycline, and two prodrugs, pralnacasan (VX-740) and belnacasan (VX-765) that are orally absorbed and converted into the active principle, VRT-018858 and VRT-043198, respectively (Fenini, Contassot and French, 2017) suppress IL-1 signaling by the inhibition of caspase-1 activation. Caspase-1 is an essential enzyme for maturation of pro- IL-1β and the secretion of mature IL-1β (Vincent and Mohr, 2007). Recently, it has been reported that cinnamic aldehyde suppresses serum IL-1β level in endotoxin poisoning mice (Xu et al., 2017).
- 1-2. Blocking of binding of IL-1 to IL-1R1
IL-1α and IL-1β independently bind the type I IL-1 receptor (IL-1R1), which is ubiquitously expressed. IL-1Ra binds IL-1R but does not initiate IL-1 signal transduction (Dripps et al., 1991). Recombinant IL-1Ra (anakinra) is fully active in blocking the IL-1R1, and therefore, the biological activities of IL-1α and IL-1β. The binding of IL-1α and IL-1β to IL-1R1 can be suppressed by soluble IL-1R like rilonacept (Kapur and Bonk, 2009). The binding of IL-1β to IL-1R1 can be inhibited by anti-IL-1β antibody (canakinumab and gevokizumab) (Church and McDermott, 2009) (Roell et al., 2010).
Several reports described that the administration of IL-1 receptor antagonist（IL-1Ra）, canakinumab (anti-IL-1β antibody) and rilonacept (soluble IL-1R) led to increased susceptibility to infection (De Benedetti et al., 2018; Fleischmann et al., 2003; Genovese et al., 2004; Imagawa et al., 2013; Kullenberg et al., 2016; Lachmann et al., 2009; Lequerre et al., 2008; Schlesinger et al., 2012; Yokota et al., 2017).
- Immunosuppression by impaired IL-1 receptor signaling
In addition to these human data, the experiments using knockout mice revealed that the lack of IL-1 signaling either by the lack of IL-1a or IL-1b or the lack of IL-1 receptor led to bacterial, tuberculosis or viral infection(Bohrer et al., 2018; Guler et al., 2011; Horino et al., 2009; Juffermans et al., 2000; Labow et al., 1997; Tian, Jin and Dubin, 2017; Yamada et al., 2000). Moreover, polymorphism of IL-1b or IL-1Ra leads to the increased susceptibility to tuberculosis, severe sepsis or fungal infection (Fang et al., 1999; Motsinger-Reif et al., 2010; Wojtowicz et al., 2015).

Known modulating factors:
Modulating Factor (MF) | Influence or Outcome | KER(s) involved
| |

Quantitative considerations:
IL-1Ra blocks IL-1 signaling:
IL-lra alone at concentrations as high as 1 mg/mL did not induce IL-la, IL-lβ, TNFa, or IL-6 synthesis. Suppression of IL-1-induced IL-1, TNFa, or IL-6 synthesis was dose-dependent (P ≦ .0001). At a twofold molar excess, IL-lra inhibited IL-1-induced IL-1 or TNFa synthesis by 50% (P < .01); an equimolar concentration of IL-lra inhibited synthesis of these two cytokines by over 20% (P < .05). A 10-fold molar excess of IL-lra over IL-lβ reduced IL-lβ-induced IL-la by 95% (P = .01) and IL-la-induced IL-1β by 73% (P < .01). In elutriated monocytes, a 10-fold molar excess of IL-lra reduced IL-lβ-induced IL-la by 82% (P < .05), TNFa by 64% (P = .05), and IL-6 by 47% (P < .05). (Granowitz et al., 1992)
Canakinumab (ACZ885, Ilaris):
The antibody binds to human IL-1β with high affinity (about 40 pmol/l). The antibody was found to neutralize the bioactivity of human IL-1β on primary human fibroblasts in vitro 44.6 pmol/l (7.1 ± 0.56 ng/ml; n = 6) of ED50. Application of Canakinumab intraperitoneally 2 hours before injecting the IL-1β producing cells completely suppressed joint swelling (0.06 mg/kg of EC50) (Alten et al., 2008).
Primary human fibroblasts are stimulated with recombinant IL-1b or conditioned medium obtained from LPS-stimulated human PBMCs in the presence of various concentrations of Cankinumab or IL-1RA ranging from 6 to 18,000 pM. Supernatant is taken after 16 h stimulation and assayed for IL-6 by ELISA. Canakinumab typically have 1 nM or less of EC50 for inhibition of IL-6 production (Canakinumab Patent Application WO02/16436.)
Rilonacept (IL-1 Trap, Arcalyst):
Incubation of the human MRC5 fibroblastic cell line with IL-1β induces secretion of IL-6. At a constant amount of IL-1β (4 pM), the IC50 of the IL-1 trap is ∼2 pM. Another unique property of the IL-1 trap is that it not only blocks IL-1β, but also blocks IL-1α with high affinity (KD = ∼3 pM; data not shown). The titration curve of IL-1 trap in the presence of 10 pM IL-1β shows an IC50 of 6.5 pM, which corresponds to a calculated KD of 1.5 pM (This affinity is 100 times higher than that of the soluble single component receptor IL-1RI (Economides et al., 2003).

Potential applications:
The impaired IL-1 signaling can lead to immunosuppression. Therefore, the test guideline to detect chemicals that decrease IL-1 signaling is required to support regulatory decision-making. This AOP can promote the understanding of the usefulness of the test guideline.

References:
Alten, R., Gram, H., Joosten, L.A., et al. (2008), The human anti-IL-1 beta monoclonal antibody ACZ885 is effective in joint inflammation models in mice and in a proof-of-concept study in patients with rheumatoid arthritis. Arthritis Res Ther 10: R67, 10.1186/ar2438
Bent, R., Moll, L., Grabbe, S., et al. (2018), Interleukin-1 Beta-A Friend or Foe in Malignancies? Int J Mol Sci 19, 10.3390/ijms19082155
Bhaskaran, N., Faddoul, F., Paes da Silva, A., et al. (2020), IL-1beta-MyD88-mTOR Axis Promotes Immune-Protective IL-17A(+)Foxp3(+) Cells During Mucosal Infection and Is Dysregulated With Aging. Front Immunol 11: 595936, 10.3389/fimmu.2020.595936
Bohrer, A.C., Tocheny, C., Assmann, M., et al. (2018), Cutting Edge: IL-1R1 Mediates Host Resistance to Mycobacterium tuberculosis by Trans-Protection of Infected Cells. J Immunol 201: 1645-1650, 10.4049/jimmunol.1800438
Chaudhary, D., Robinson, S., Romero, D.L. (2015), Recent advances in the discovery of small molecule inhibitors of interleukin-1 receptor-associated kinase 4 (IRAK4) as a therapeutic target for inflammation and oncology disorders. J Med Chem 58: 96-110, 10.1021/jm5016044
Church, L.D., McDermott, M.F. (2009), Canakinumab, a fully-human mAb against IL-1beta for the potential treatment of inflammatory disorders. Curr Opin Mol Ther 11: 81-89,
De Benedetti, F., Gattorno, M., Anton, J., et al. (2018), Canakinumab for the Treatment of Autoinflammatory Recurrent Fever Syndromes. N Engl J Med 378: 1908-1919, 10.1056/NEJMoa1706314
Dinarello, C.A. (2018), Overview of the IL-1 family in innate inflammation and acquired immunity. Immunol Rev 281: 8-27, 10.1111/imr.12621
Dripps, D.J., Brandhuber, B.J., Thompson, R.C., et al. (1991), Interleukin-1 (IL-1) receptor antagonist binds to the 80-kDa IL-1 receptor but does not initiate IL-1 signal transduction. J Biol Chem 266: 10331-10336,
Economides, A.N., Carpenter, L.R., Rudge, J.S., et al. (2003), Cytokine traps: multi-component, high-affinity blockers of cytokine action. Nat Med 9: 47-52, 10.1038/nm811
Fang, X.M., Schroder, S., Hoeft, A., et al. (1999), Comparison of two polymorphisms of the interleukin-1 gene family: interleukin-1 receptor antagonist polymorphism contributes to susceptibility to severe sepsis. Crit Care Med 27: 1330-1334, 10.1097/00003246-199907000-00024
Fenini, G., Contassot, E., French, L.E. (2017), Potential of IL-1, IL-18 and Inflammasome Inhibition for the Treatment of Inflammatory Skin Diseases. Front Pharmacol 8: 278, 10.3389/fphar.2017.00278
Finch-Arietta, M.B., Cochran, F.R. (1991), Cytokine production in whole blood ex vivo. Agents Actions 34: 49-52, 10.1007/BF01993235
Fleischmann, R.M., Schechtman, J., Bennett, R., et al. (2003), Anakinra, a recombinant human interleukin-1 receptor antagonist (r-metHuIL-1ra), in patients with rheumatoid arthritis: A large, international, multicenter, placebo-controlled trial. Arthritis Rheum 48: 927-934, 10.1002/art.10870
Fuchs, O. (2010), Transcription factor NF-kappaB inhibitors as single therapeutic agents or in combination with classical chemotherapeutic agents for the treatment of hematologic malignancies. Curr Mol Pharmacol 3: 98-122, 10.2174/1874467211003030098
Genovese, M.C., Cohen, S., Moreland, L., et al. (2004), Combination therapy with etanercept and anakinra in the treatment of patients with rheumatoid arthritis who have been treated unsuccessfully with methotrexate. Arthritis Rheum 50: 1412-1419, 10.1002/art.20221
Gerondakis, S., Fulford, T.S., Messina, N.L., et al. (2014), NF-kappaB control of T cell development. Nat Immunol 15: 15-25, 10.1038/ni.2785
Goh, A.X., Bertin-Maghit, S., Ping Yeo, S., et al. (2014), A novel human anti-interleukin-1beta neutralizing monoclonal antibody showing in vivo efficacy. MAbs 6: 765-773, 10.4161/mabs.28614
Granowitz, E.V., Clark, B.D., Vannier, E., et al. (1992), Effect of interleukin-1 (IL-1) blockade on cytokine synthesis: I. IL-1 receptor antagonist inhibits IL-1-induced cytokine synthesis and blocks the binding of IL-1 to its type II receptor on human monocytes. Blood 79: 2356-2363,
Guler, R., Parihar, S.P., Spohn, G., et al. (2011), Blocking IL-1alpha but not IL-1beta increases susceptibility to chronic Mycobacterium tuberculosis infection in mice. Vaccine 29: 1339-1346, 10.1016/j.vaccine.2010.10.045
Handa, P., Vemulakonda, A., Kowdley, K.V., et al. (2016), Mitochondrial DNA from hepatocytes as a ligand for TLR9: Drivers of nonalcoholic steatohepatitis? World J Gastroenterol 22: 6965-6971, 10.3748/wjg.v22.i31.6965
Hannum, C.H., Wilcox, C.J., Arend, W.P., et al. (1990), Interleukin-1 receptor antagonist activity of a human interleukin-1 inhibitor. Nature 343: 336-340, 10.1038/343336a0
Horino, T., Matsumoto, T., Ishikawa, H., et al. (2009), Interleukin-1 deficiency in combination with macrophage depletion increases susceptibility to Pseudomonas aeruginosa bacteremia. Microbiol Immunol 53: 502-511, 10.1111/j.1348-0421.2009.00143.x
Imagawa, T., Nishikomori, R., Takada, H., et al. (2013), Safety and efficacy of canakinumab in Japanese patients with phenotypes of cryopyrin-associated periodic syndrome as established in the first open-label, phase-3 pivotal study (24-week results). Clin Exp Rheumatol 31: 302-309,
Jain, A., Kaczanowska, S., Davila, E. (2014), IL-1 receptor-associated kinase signaling and its role in inflammation, cancer, progression, and therapy resistance. Frontiers in Immunology 5:553.
Juffermans, N.P., Florquin, S., Camoglio, L., et al. (2000), Interleukin-1 signaling is essential for host defense during murine pulmonary tuberculosis. J Infect Dis 182: 902-908, 10.1086/315771
Kapur, S., Bonk, M.E. (2009), Rilonacept (arcalyst), an interleukin-1 trap for the treatment of cryopyrin-associated periodic syndromes. P t 34: 138-141
Kircher, B., Latze, K., Gastl, G., Nachbaur, D. (2003), Comparative in vitro study of the immunomodulatory activity of humanized and chimeric anti-CD25 monoclonal antibodies. Clinical and Experimental Immunology, 134 (3), 426–430, 10.1111/j.1365-2249.2003.02324.x
Klein, S.L., Flanagan, K.L. (2016), Sex differences in immune responses. Nat Rev Immunol 16: 626-638, 10.1038/nri.2016.90
Kuipers, K., Lokken, K.L., Zangari, T., et al. (2018), Age-related differences in IL-1 signaling and capsule serotype affect persistence of Streptococcus pneumoniae colonization. PLoS Pathog 14: e1007396, 10.1371/journal.ppat.1007396
Kullenberg, T., Lofqvist, M., Leinonen, M., et al. (2016), Long-term safety profile of anakinra in patients with severe cryopyrin-associated periodic syndromes. Rheumatology (Oxford) 55: 1499-1506, 10.1093/rheumatology/kew208
Labow, M., Shuster, D., Zetterstrom, M., et al. (1997), Absence of IL-1 signaling and reduced inflammatory response in IL-1 type I receptor-deficient mice. J Immunol 159: 2452-2461,
Lachmann, H.J., Kone-Paut, I., Kuemmerle-Deschner, J.B., et al. (2009), Use of canakinumab in the cryopyrin-associated periodic syndrome. N Engl J Med 360: 2416-2425, 10.1056/NEJMoa0810787
Lee, K.L., Ambler, C.M., Anderson, D.R., et al. (2017), Discovery of Clinical Candidate 1-{[(2S,3S,4S)-3-Ethyl-4-fluoro-5-oxopyrrolidin-2-yl]methoxy}-7-methoxyisoquinoli ne-6-carboxamide (PF-06650833), a Potent, Selective Inhibitor of Interleukin-1 Receptor Associated Kinase 4 (IRAK4), by Fragment-Based Drug Design. J Med Chem 60: 5521-5542, 10.1021/acs.jmedchem.7b00231
Lequerre, T., Quartier, P., Rosellini, D., et al. (2008), Interleukin-1 receptor antagonist (anakinra) treatment in patients with systemic-onset juvenile idiopathic arthritis or adult onset Still disease: preliminary experience in France. Ann Rheum Dis 67: 302-308, 10.1136/ard.2007.076034
Matsunaga, N., Tsuchimori, N., Matsumoto, T., et al. (2011), TAK-242 (resatorvid), a small-molecule inhibitor of Toll-like receptor (TLR) 4 signaling, binds selectively to TLR4 and interferes with interactions between TLR4 and its adaptor molecules. Mol Pharmacol 79: 34-41, 10.1124/mol.110.068064
McGuire, V.A., Ruiz-Zorrilla Diez, T., Emmerich, C.H., et al. (2016), Dimethyl fumarate blocks pro-inflammatory cytokine production via inhibition of TLR induced M1 and K63 ubiquitin chain formation. Sci Rep 6: 31159, 10.1038/srep31159
Motsinger-Reif, A.A., Antas, P.R., Oki, N.O., et al. (2010), Polymorphisms in IL-1beta, vitamin D receptor Fok1, and Toll-like receptor 2 are associated with extrapulmonary tuberculosis. BMC Med Genet 11: 37, 10.1186/1471-2350-11-37
Mucke, H.A. (2012), Iguratimod: a new disease-modifying antirheumatic drug. Drugs Today (Barc) 48: 577-586, 10.1358/dot.2012.48.9.1855758
Newton, K., Dixit, V.M. (2012), Signaling in innate immunity and inflammation. Cold Spring Harb Perspect Biol 4, 10.1101/cshperspect.a006049
Peng, H., Guerau-de-Arellano, M., Mehta, V.B., et al. (2012), Dimethyl fumarate inhibits dendritic cell maturation via nuclear factor kappaB (NF-kappaB) and extracellular signal-regulated kinase 1 and 2 (ERK1/2) and mitogen stress-activated kinase 1 (MSK1) signaling. J Biol Chem 287: 28017-28026, 10.1074/jbc.M112.383380
Pilkington, S.M., Ogden, S., Eaton, L.H., et al. (2018), Lower levels of interleukin-1beta gene expression are associated with impaired Langerhans' cell migration in aged human skin. Immunology 153: 60-70, 10.1111/imm.12810
Roell, M.K., Issafras, H., Bauer, R.J., et al. (2010), Kinetic approach to pathway attenuation using XOMA 052, a regulatory therapeutic antibody that modulates interleukin-1beta activity. J Biol Chem 285: 20607-20614, 10.1074/jbc.M110.115790
Schlesinger, N., Alten, R.E., Bardin, T., et al. (2012), Canakinumab for acute gouty arthritis in patients with limited treatment options: results from two randomised, multicentre, active-controlled, double-blind trials and their initial extensions. Ann Rheum Dis 71: 1839-1848, 10.1136/annrheumdis-2011-200908
Seckinger, P., Kaufmann, M.T., Dayer, J.M. (1990), An interleukin 1 inhibitor affects both cell-associated interleukin 1-induced T cell proliferation and PGE2/collagenase production by human dermal fibroblasts and synovial cells. Immunobiology 180: 316-327, 10.1016/s0171-2985(11)80295-0
Sha, W.C., Liou, H.C., Tuomanen, E.I., et al. (1995), Targeted disruption of the p50 subunit of NF-kappa B leads to multifocal defects in immune responses. Cell 80: 321-330,
Soares, M.P., Teixeira, L., Moita, L.F. (2017), Disease tolerance and immunity in host protection against infection. Nat Rev Immunol 17: 83-96, 10.1038/nri.2016.136
Suzuki, E., Umezawa, K. (2006), Inhibition of macrophage activation and phagocytosis by a novel NF-kappaB inhibitor, dehydroxymethylepoxyquinomicin. Biomed Pharmacother 60: 578-586, 10.1016/j.biopha.2006.07.089
Tian, T., Jin, M.Q., Dubin, K. (2017), IL-1R Type 1-Deficient Mice Demonstrate an Impaired Host Immune Response against Cutaneous Vaccinia Virus Infection. 198: 4341-4351, 10.4049/jimmunol.1500106
Vallabhapurapu, S., Karin, M. (2009), Regulation and function of NF-kappaB transcription factors in the immune system. Annu Rev Immunol 27: 693-733, 10.1146/annurev.immunol.021908.132641
Vincent, J.A., Mohr, S. (2007), Inhibition of caspase-1/interleukin-1beta signaling prevents degeneration of retinal capillaries in diabetes and galactosemia. Diabetes 56: 224-230, 10.2337/db06-0427
von Bernuth, H., Picard, C., Puel, A., et al. (2012), Experimental and natural infections in MyD88- and IRAK-4-deficient mice and humans. Eur J Immunol 42: 3126-3135, 10.1002/eji.201242683
Wang, F., Han, Y., Xi, S., et al. (2020), Catechins reduce inflammation in lipopolysaccharide-stimulated dental pulp cells by inhibiting activation of the NF-kappaB pathway. Oral Dis 26: 815-821, 10.1111/odi.13290
Wang, Y., Tang, Q., Duan, P., et al. (2018), Curcumin as a therapeutic agent for blocking NF-kappaB activation in ulcerative colitis. Immunopharmacol Immunotoxicol 40: 476-482, 10.1080/08923973.2018.1469145
Weber, A., Wasiliew, P., Kracht, M. (2010a), Interleukin-1 (IL-1) pathway. Sci Signal 3: cm1, 10.1126/scisignal.3105cm1
Weber, A., Wasiliew, P., Kracht, M. (2010b), Interleukin-1beta (IL-1beta) processing pathway. Sci Signal 3: cm2, 10.1126/scisignal.3105cm2
Wheeler, D.S., Catravas, J.D., Odoms, K., et al. (2004), Epigallocatechin-3-gallate, a green tea-derived polyphenol, inhibits IL-1 beta-dependent proinflammatory signal transduction in cultured respiratory epithelial cells. J Nutr 134: 1039-1044, 10.1093/jn/134.5.1039
Wojtowicz, A., Gresnigt, M.S., Lecompte, T., et al. (2015), IL1B and DEFB1 Polymorphisms Increase Susceptibility to Invasive Mold Infection After Solid-Organ Transplantation. J Infect Dis 211: 1646-1657, 10.1093/infdis/jiu636
Xu, F., Wang, F., Wen, T., et al. (2017), Inhibition of NLRP3 inflammasome: a new protective mechanism of cinnamaldehyde in endotoxin poisoning of mice. Immunopharmacol Immunotoxicol 39: 296-304, 10.1080/08923973.2017.1355377
Yamada, H., Mizumo, S., Horai, R., et al. (2000), Protective role of interleukin-1 in mycobacterial infection in IL-1 alpha/beta double-knockout mice. Lab Invest 80: 759-767
Yanagihara, Y., Kiniwa, M., Ikizawa K., Yamaya H., Shida, T., Matsuura, N., Koda A. (2013), Suppression of IgE Production by IPD-1151 T (Suplatast Tosilate), a New Dimethylsulfonium Agent: (1)Regulation of Murine IgE Response. The Japanese Journal of Pharmacology 61 (1): 23-30, 10.1254/jjp.61.23
Yang, Han, Z., Oppenheim, J.J. (2017), Alarmins and immunity. Immunol Rev 280: 41-56, 10.1111/imr.12577
Yokota, S., Imagawa, T., Nishikomori, R., et al. (2017), Long-term safety and efficacy of canakinumab in cryopyrin-associated periodic syndrome: results from an open-label, phase III pivotal study in Japanese patients. Clin Exp Rheumatol 35 Suppl 108: 19-26,